Uncharacterized protein conserved hypothetical protein (PA3732); also called yjfI

Organism: Pseudomonas aeruginosa PAO1
Location: Unknown